gpaB regulon
Dictyostelium discoideum, Gene Ontology annotations (dictyBase)

Regulator gene: DDB_G0276267, G-protein subunit alpha 2

Targets (1):
- gtaC (Q75JZ1), GATA zinc finger domain-containing protein 3: target of regulation of DNA-templated transcription, mutant phenotype, PMID 34418534
